Curated chemical-gene interactions, Comparative Toxicogenomics Database
Organism: Lithobates pipiens

Interactions in context:
- the compound promotes the reaction [Pentobarbital results in increased expression of CYP2B1 protein] (PMID 9535735)

Compound: Aldrin (MeSH D000452)
